Ligand: Tslp
Organism: Mus musculus
Protein name: Thymic stromal lymphopoietin

Receptors in cell-cell communication lists:
1. Il7r (Interleukin-7 receptor subunit alpha): listed by Baccin 2020, Cain 2020, CellTalkDB, ConnectomeDB2025, NicheNet v1, OmniPath ligrecextra, Skelly 2018, Yuzwa 2016; inferred from the human pair; stimulation; Cytokine; secreted ligand; curators' verdict: not expressed; PMID 9916685, 18039955, 11418668, 28368013, 10974032, 10881176
2. Crlf2 (Cytokine receptor-like factor 2): listed by CellTalkDB, ConnectomeDB2025, NicheNet v1, Yuzwa 2016; inferred from the human pair; PMID 10974032, 22915648
3. A0A0R4J0F5: listed by OmniPath ligrecextra; stimulation; PMID 11418668, 26198769, 10570284, 22915648, 29145629, 28368013, 23331499, 10974032, 18988627, 10881176
4. Crlf2+Il7r: listed by LIANA mouse consensus
5. Crlf2+Il7r+Tslp: listed by LIANA mouse consensus
6. Il7r+Crlf2: listed by CellChatDB v2; IL2 signalling; secreted signaling; KEGG: mmu04060
7. Prnp (Major prion protein): listed by NicheNet v1; predicted